indole-3-carbonyl nitrile,[reduced NADPH---hemoprotein reductase]:oxygen oxidoreductase (4-hydroxylating)
KEGG reaction R12232

Equation:
Indole-3-carbonyl nitrile + [Reduced NADPH---hemoprotein reductase] + Oxygen <=> 4-Hydroxyindole-3-carbonyl nitrile + [Oxidized NADPH---hemoprotein reductase] + H2O

Compounds:
  H2O (C00001, H2O)
  Oxygen (C00007, O2)
  [Reduced NADPH---hemoprotein reductase] (C03024)
  [Oxidized NADPH---hemoprotein reductase] (C03161)
  Indole-3-carbonyl nitrile (C22015, C10H6N2O)
  4-Hydroxyindole-3-carbonyl nitrile (C22016, C10H6N2O2)

Substrate-product pairs:
  Indole-3-carbonyl nitrile / 4-Hydroxyindole-3-carbonyl nitrile (RC00046)

Enzymes:
  indole-3-carbonyl nitrile 4-hydroxylase (EC 1.14.14.165)
